Dusp6 (MGI:MGI:1914853)
GO-CAM causal activity model. Organism: Mus musculus.

Annotated activities:
- Dusp6 acts causally upstream of or within protein dephosphorylation [mutant phenotype: PMID 18753132]
- Dusp6 acts causally upstream of or within negative regulation of protein phosphorylation [mutant phenotype: PMID 18753132]
- Dusp6 acts causally upstream of or within regulation of heart growth [mutant phenotype: PMID 18753132]
- Dusp6 has phosphoprotein phosphatase activity [direct assay: PMID 15284227]
- Dusp6 has protein binding; input Plp1 [physical interaction: PMID 15284227]
- Dusp6 has protein binding; input Rgs10 [physical interaction: PMID 15284227]
- Dusp6 has protein binding; input Mapk1 [physical interaction: PMID 15284227]
- Dusp6 has protein binding; input Csnk2a1 [physical interaction: PMID 15284227]
- Dusp6 has protein binding; input Ywhae [physical interaction: PMID 15284227]
- Dusp6 has protein binding; input Camk1 [physical interaction: PMID 15284227]